MNXR162390: Phosphatidyl serine syntase(C18:1,C18:1)

Reaction: CDP diacylglycerol(plasmodium,C18:1,C18:1) + L-serine = Phosphatidyl serine(plasmodium,C18:1,C18:1) + CMP
Not balanced or not checked.

The same reaction in each source database:
- BiGG PSSA_18_1_18_1 (Phosphatidyl serine syntase(C18:1,C18:1)): CMP C9H12N3O8P + H+ + Phosphatidyl serine(plasmodium,C18:1,C18:1) = L-Serine + CDP diacylglycerol(plasmodium,C18:1,C18:1)
